# REEP4 (receptor accessory protein 4)

Organism: Homo sapiens
Source: PhosphoSitePlus regulatory sites

Modified sites with a known effect (1):
- S152 phosphorylation: AGRLRSFsMQDLRSI | function: molecular association, regulation | protein binding: 14-3-3 beta (induced) | note: mutation of this site prevents 14-3-3 binding (pan-14-3-3 antibody) | PMID 21725060

Protein type: Membrane protein, integral; Membrane protein, multi-pass
UniProt: Q9H6H4
